Regulon: SdhR regulon
Species: Ralstonia metallidurans CH34
Database: RegPrecise 3
Biological process: Tricarboxylic acid cycle
Regulator family: GntR/Others
Regulator locus tag: Rmet_2488
Regulog: SdhR - Ralstonia
Regulator type: Transcription factor
Size: 15 genes in 7 operons
Method: comparative genomics reconstruction; positions are relative to the first gene's start codon

Regulated operons:
Operon aceA2
  Site: TCTTATGTCTTATATAAGACCTTGCC at -134 (score 6.1)
  aceA2 (Rmet_4737): Isocitrate lyase (EC 4.1.3.1)
Operon sdhR-Rmet_2487-sdhC-sdhD-sdhA-sdhB-COG2938-gltA
  Site: TCATATGTCTTATATAAGACATAAGA at -78 (score 7.9)
  sdhR (Rmet_2488): Transcriptional regulator of TCA cycle, GntR family
  Rmet_2487: hypothetical protein
  sdhC (Rmet_2486): Succinate dehydrogenase cytochrome b-556 subunit
  sdhD (Rmet_2485): Succinate dehydrogenase hydrophobic membrane anchor protein
  sdhA (Rmet_2484): Succinate dehydrogenase flavoprotein subunit (EC 1.3.99.1)
  sdhB (Rmet_2483): Succinate dehydrogenase iron-sulfur protein (EC 1.3.99.1)
  COG2938 (Rmet_2482): succinate dehydrogenase iron-sulfur subunit
  gltA (Rmet_2481): Citrate synthase (si) (EC 2.3.3.1)
Operon mdh-citE
  Site: TCTTATGTCTTATATAAGACATATGA at -339 (score 7.9)
  mdh (Rmet_2489): Malate dehydrogenase (EC 1.1.1.37)
  citE (Rmet_2490): Citrate lyase beta chain (EC 4.1.3.6)
Operon acnB
  Sites: TATCGACTCTTATATAAGATATAAGA at -137 (score 6.1); TCTTATATAAGATATAAGACATTTGA at -130 (score 5.8)
  acnB (Rmet_5296): Aconitate hydratase 2 (EC 4.2.1.3)
Operon aceA
  Site: TCTACACTCTTATATAAGACACATGA at -129 (score 5.7)
  aceA (Rmet_1385): Isocitrate lyase (EC 4.1.3.1)
Operon tam
  Site: TCTTATATCTTATATAAGACTAGAAT at -56 (score 6.3)
  tam (Rmet_3612): Trans-aconitate 2-methyltransferase (EC 2.1.1.144)
Operon icd
  Site: TCTTGGGTCTTATATAAGACTGACAT at -167 (score 5.2)
  icd (Rmet_2895): Isocitrate dehydrogenase [NADP] (EC 1.1.1.42)
